Candidate Homo sapiens genes, from OCR of the figure and alias matching: BCL2L10, MAPK1, MAPK3, MAPK11, MAPK12, MAPK13, MAPK14, MAPK8, MAPK9, MAPK10, SULT1E1, PRODH, SUCLG2, GNB1, GNB2, GNB3, GNB4, GNB5, FZD4, NMUR1, LPAR3, LGR6, MRGPRX3, MRGPRX4, GPR151, OXER1, GPRC6A, MRGPRX1, VN1R17P, GPR166P, GRM1, GRM2, GRM3, GRM4, GRM5, GRM6, GRM7, GRM8, CASR, GABBR1, GABBR2, GPR156, GPR158, GPR179, GPRC5A, GPRC5B, GPRC5C, GPRC5D, ATF1, GDNF

Caption: Schematic model for the regulatory network of protein kinase PoxMKK1 in P. oxalicum according to the data. GPCRs, G protein-coupled receptor. A P in orange-red circles represents phosphorylation events. The dashed lines represent that the pathway needs to be further confirmed. Arrows indicate activation, whereas bars indicate repression.
Paper: Protein Kinase PoxMKK1 Regulates Plant-Polysaccharide-Degrading Enzyme Biosynthesis, Mycelial Growth and Conidiation in Penicillium oxalicum. Bo Ma, et al. J Fungi (Basel). 2023 Apr;9(4):397. PMC10143691, F8
Pathway figure: Protein Kinase PoxMKK1 Regulates Plant-Polysaccharide-Degrading Enzyme Biosynthesis, Mycelial Growth and Conidiation in Penicillium oxalicum
